Lipoprotein biosynthesis (diacylglyceryl transfer) in Streptomyces avermitilis (strain ATCC 31267 / DSM 46492 / JCM 5070 / NBRC 14893 / NCIMB 12804 / NRRL 8165 / MA-4680)

Class: Protein modification

Member: Phosphatidylglycerol--prolipoprotein diacylglyceryl transferase, gene lgt (SAV_6180), UniProt Q82A79, EC 2.5.1.145
  L-cysteinyl-[prolipoprotein] + a 1,2-diacyl-sn-glycero-3-phospho-(1'-sn-glycerol) = an S-1,2-diacyl-sn-glyceryl-L-cysteinyl-[prolipoprotein] + sn-glycerol 1-phosphate + H(+) [RHEA:56712]
  Location: Cell membrane; Multi-pass membrane protein
  Evidence for the pathway: by sequence model
